Organism: Polaromonas sp. (strain JS666 / ATCC BAA-500)

Sub-pathway: (R)-pantoate from 3-methyl-2-oxobutanoate
Step 1 of 2: 3-methyl-2-oxobutanoate hydroxymethyltransferase, gene panB (Bpro_0896), UniProt Q12F40, EC 2.1.2.11
  (6R)-5,10-methylene-5,6,7,8-tetrahydrofolate + 3-methyl-2-oxobutanoate + H2O = 2-dehydropantoate + (6S)-5,6,7,8-tetrahydrofolate [RHEA:11824]
  Cofactors: Mg(2+)
  Location: Cytoplasm
  Evidence for the pathway: by sequence model

Sub-pathway: beta-alanine from L-aspartate
Step 1 of 1: Aspartate 1-decarboxylase 1, gene panD1 (Bpro_0901), UniProt Q12F35, EC 4.1.1.11
  L-aspartate + H(+) = beta-alanine + CO2 [RHEA:19497]
  Cofactors: pyruvate
  Location: Cytoplasm
  Function: Catalyzes the pyruvoyl-dependent decarboxylation of aspartate to produce beta-alanine.
  Evidence for the pathway: by sequence model
Step 1 of 1: Aspartate 1-decarboxylase 2, gene panD2 (Bpro_1578), UniProt Q12D75, EC 4.1.1.11
  L-aspartate + H(+) = beta-alanine + CO2 [RHEA:19497]
  Cofactors: pyruvate
  Location: Cytoplasm
  Function: Catalyzes the pyruvoyl-dependent decarboxylation of aspartate to produce beta-alanine.
  Evidence for the pathway: by sequence model

Sub-pathway: (R)-pantothenate from (R)-pantoate and beta-alanine
Step 1 of 1: Pantothenate synthetase, gene panC (Bpro_0895), UniProt Q12F41, EC 6.3.2.1
  (R)-pantoate + beta-alanine + ATP = (R)-pantothenate + AMP + diphosphate + H(+) [RHEA:10912]
  Location: Cytoplasm
  Function: Catalyzes the condensation of pantoate with beta-alanine in an ATP-dependent reaction via a pantoyl-adenylate intermediate.
  Evidence for the pathway: by sequence model

Pathway: (R)-pantothenate biosynthesis (cofactor biosynthesis) in Polaromonas sp. (strain JS666 / ATCC BAA-500).
